MNXR146863: alpha-amino acid:NADP+ oxidoreductase (deaminating)

Reaction: NADP(+) + alpha-Amino acid + H2O = NH4(+) + 2-Oxo acid + NADPH
Not balanced or not checked.
Compounds:
- NADP(+) (MNXM5; chebi:58349), C21H25N7O17P3, charge -3, SMILES NC(=O)C1=CC=C[N+]([C@@H]2O[C@H](COP(=O)([O-])OP(=O)([O-])OC[C@H]3O[C@@H](N4C=NC5=C4N=CN=C5N)[C@H](OP(=O)([O-])[O-])[C@@H]3O)[C@@H](O)[C@H]2O)=C1
- alpha-Amino acid (MNXM735847; seedM:cpd03077), C2H4NO2*, charge 0, SMILES [*]C([NH3+])C(=O)[O-]
- H2O (WATER; mnx:WATER), H2O, charge 0, SMILES [H]O[H]
- NH4(+) (MNXM729302; chebi:28938), H4N, charge 1, SMILES [H][N+]([H])([H])[H]
- 2-Oxo acid (MNXM730326; seedM:cpd11625), C2O3*, charge -1, SMILES [*]C(=O)C(=O)[O-]
- NADPH (MNXM738702; chebi:57783), C21H26N7O17P3, charge -4, SMILES NC(=O)C1=CN([C@@H]2O[C@H](COP(=O)([O-])OP(=O)([O-])OC[C@H]3O[C@@H](N4C=NC5=C4N=CN=C5N)[C@H](OP(=O)([O-])[O-])[C@@H]3O)[C@@H](O)[C@H]2O)C=CC1
EC numbers: 1.4.1.1 (alanine dehydrogenase); 1.4.1.10 (glycine dehydrogenase); 1.4.1.12 (2,4-diaminopentanoate dehydrogenase); 1.4.1.15 (lysine dehydrogenase); 1.4.1.19 (tryptophan dehydrogenase); 1.4.1.2 (glutamate dehydrogenase); 1.4.1.20 (phenylalanine dehydrogenase); 1.4.1.3 (glutamate dehydrogenase [NAD(P)(+)]); 1.4.1.4 (glutamate dehydrogenase (NADP(+))); 1.4.1.5 (L-amino-acid dehydrogenase); 1.4.1.7 (serine 2-dehydrogenase); 1.4.1.8 (valine dehydrogenase (NADP(+))); 1.4.1.9 (leucine dehydrogenase)

The same reaction in each source database:
- ModelSEED rxn05779 (alpha-amino acid:NADP+ oxidoreductase (deaminating); R00146): H2O + NADP + alpha-Amino acid = NADPH + NH3 + H+ + 2-Oxo acid
